g-Secretase Mediated ErbB4 Signalling Pathway
Source: PathBank, through Pathway Commons. Organism: Homo sapiens.
Genes (6): ADAM17, ERBB3, ERBB4, NRG2, PRKCA, PSEN1
These relations were computed from reaction records, so a cited paper may support only one of the underlying steps.

Binary relations derived from the pathway's reactions:
- Found in complexes with one another: ERBB3, ERBB4.
- ADAM17 interacts with ERBB3; ERBB4 [PMID 15534001].
- Each of ERBB3, ERBB4 interacts with NRG2 [PMID 9168115, 15358134]; PRKCA, PSEN1.